Regulon: SAH_riboswitch regulon
Species: Chromobacterium violaceum ATCC 12472
Database: RegPrecise 3
Biological process: Methionine metabolism
Effector: S-adenosylhomocysteine
Regulator family: RF01057
Regulog: SAH_riboswitch - Various betaproteobacteria
Regulator type: RNA regulatory element
Size: 2 genes in 1 operons
Method: comparative genomics reconstruction; positions are relative to the first gene's start codon

Regulated operons:
- ahcY-metF. Element: CCGAGGAGCGCTGCG... at -160 (score 29.1). Genes: ahcY (CV0965): Adenosylhomocysteinase (EC 3.3.1.1); metF (CV0966): 5,10-methylenetetrahydrofolate reductase (EC 1.5.1.20).
